Pathway figure: Vascular endothelial cells and the development of early atherosclerotic lesions
Paper: Recent insights into the cellular biology of atherosclerosis. Ira Tabas, et al. J Cell Biol. 2015 Apr 13;209(1):13-22. PMC4395483, Figure 1
Text mining of the figure suggests these Homo sapiens genes: IRF6, KLF4, KLF2

Caption: Vascular endothelial cells and the development of early atherosclerotic lesions. Early lesions of atherosclerosis in the human carotid artery develop in the area of a major curvature (carotid sinus) exposed to low time-average shear stress, a high oscillatory shear index, and steep temporal and spatial gradients. Endothelial cells at this site display an atheroprone phenotype, which promotes a proinflammatory milieu driven by the priming of the NF-κB signaling pathway, which is then perpetuated in response to subendothelial apoB LPs. NF-κB activation promotes the entry of blood-borne monocytes (blue cells) through the junctions of endothelial cells (orange cells) into the intima, and there, monocytes differentiate into macrophages (red cells). In contrast, arterial geometries that are exposed to uniform laminar flow evoke an atheroprotective endothelial cell phenotype driven by the transcriptional integrators KLF2 and KLF4. This atheroprotective endothelial phenotype, together with a decrease in LP retention, promotes an antiinflammatory and antithrombotic environment that affords relative protection from atherosclerotic lesion development.
